D-Glucarate (cpd00609) in ModelSEED biochemistry

formula C6H8O8, charge -2, mass 208.0

Synonyms: d-Saccharic acid

BiGG glcr

Formed in:
- 2 H2O + NAD + Glucurone <=> NADH + 3 H+ + D-Glucarate (rxn02122, EC 1.2.1.3)
- H+ [outside] + D-Glucarate [outside] <=> H+ [inside] + D-Glucarate [inside] (rxn05572, EC 2.A.3.1.-)
- D-Glucarate [inside] <=> D-Glucarate [outside] (rxn08614)
Consumed in:
- D-Glucarate <=> H2O + 5-Dehydro-4-deoxy-D-glucarate (rxn01989, EC 4.2.1.40)
- D-Glucarate <=> H2O + 2-Dehydro-3-deoxy-D-glucarate (rxn07845, EC 4.2.1.40)